asm (ZFIN:ZDB-GENE-070117-52)
GO-CAM causal activity model. Organism: Danio rerio.

Annotated activities:
- ZDB-GENE-070117-52 acts causally upstream of or within thymus development [mutant phenotype: PMID 18729230]
- ZDB-GENE-070117-52 acts causally upstream of or within lymphocyte differentiation [mutant phenotype: PMID 18729230]